Organism: Homo sapiens
Source: iPTMnet

Substrates (phosphorylation sites) (88):
- ANAPC1 (anaphase promoting complex subunit 1): S355 (SIGNOR); PMID 14657031
- ATXN10 (ataxin 10): S77 (neXtProt); T82 (neXtProt); S77 (SIGNOR); T82 (SIGNOR); PMID 21857149
- AXIN1 (axin 1): S157 (RLIMS-P); PMID 23155463
- BCL2L1 (BCL2 like 1): S62 (RLIMS-P); PMID 24621501
- BIRC5 (baculoviral IAP repeat containing 5): S20 (SIGNOR); PMID 21148584
- BORA (BORA aurora kinase A activator): S497 (neXtProt); T501 (neXtProt); S497 (SIGNOR); T501 (SIGNOR); PMID 18521620, 18378770
- BRCA2 (BRCA2 DNA repair associated): S193 (HPRD); S239 (HPRD); S193 (SIGNOR); S205 (SIGNOR); S206 (SIGNOR); T203 (SIGNOR); T207 (SIGNOR); PMID 12815053
- BUB1B (BUB1 mitotic checkpoint serine/threonine kinase B): T1008 (neXtProt); T792 (neXtProt); S676 (SIGNOR); T1008 (SIGNOR); T680 (SIGNOR); T792 (SIGNOR); S676 (UniProt); T1008 (UniProt); T792 (UniProt); PMID 17376779, 17785528, 23079597
- CCNB1 (cyclin B1): S126 (HPRD); S128 (HPRD); S133 (HPRD); S147 (HPRD); S133 (neXtProt); S126 (SIGNOR); S128 (SIGNOR); S133 (SIGNOR); S147 (SIGNOR); S133 (UniProt); PMID 11242082, 12447691, 12524548
- CDC20 (cell division cycle 20): S170 (RLIMS-P); PMID 23643811
- CDC25C (cell division cycle 25C): S198 (HPRD); S198 (SIGNOR); PMID 11897663
- CDC6 (cell division cycle 6): T37 (SIGNOR); PMID 21041660
- CENPQ (centromere protein Q): S138 (SIGNOR); S139 (SIGNOR); S248 (SIGNOR); S249 (SIGNOR); S253 (SIGNOR); S255 (SIGNOR); T123 (SIGNOR); T135 (SIGNOR); T256 (SIGNOR); PMID 25670858
- CENPU (centromere protein U): T78 (neXtProt); S77 (SIGNOR); T78 (SIGNOR); T78 (UniProt); PMID 17081991
- CEP192 (centrosomal protein 192): T44 (SIGNOR); PMID 26012549
- CEP55 (centrosomal protein 55): S436 (HPRD); S436 (SIGNOR); S436 (UniProt); PMID 16198290, 16964243, 18669648, 19413330, 19664994, 19691289, 20068231
- CEP68 (centrosomal protein 68): S332 (UniProt); PMID 25503564
- CHEK2 (checkpoint kinase 2): T26 (HPRD); T68 (HPRD); T68 (SIGNOR); PMID 10973490, 12024051, 12493754, 11901158, 12242661
- CLIP1 (CAP-Gly domain containing linker protein 1): S195 (SIGNOR); PMID 20664522
- CLSPN (claspin): S30 (neXtProt); S30 (SIGNOR); PMID 16885022, 16934469, 16885021
- CTNNB1 (catenin beta 1): S718 (SIGNOR); PMID 19001871
- DCTN1 (dynactin subunit 1): S179 (SIGNOR); S179 (UniProt); PMID 20679239
- DVL2 (dishevelled segment polarity protein 2): T206 (SIGNOR); PMID 20823832
- ECT2 (epithelial cell transforming 2): T815 (HPRD); PMID 16247472, 18669648
- ERCC6L (ERCC excision repair 6 like DNA helicase): T1063 (UniProt); PMID 17218258
- FADD (Fas associated via death domain): S194 (SIGNOR); PMID 20890306
- FBXO5 (F-box protein 5): S145 (neXtProt); S149 (neXtProt); PMID 15469984
- FIRRM (FIGNL1 interacting regulator of recombination and mitosis): S43 (UniProt); S744 (UniProt); PMID 23186163, 34260926
- FOXM1 (forkhead box M1): S730 (SIGNOR); S739 (SIGNOR); S730 (UniProt); S739 (UniProt); PMID 19737929, 19160488
- G6PD (glucose-6-phosphate dehydrogenase): T406 (SIGNOR); T466 (SIGNOR); PMID 29138396
- HNRNPU (heterogeneous nuclear ribonucleoprotein U): S59 (UniProt); PMID 17081983
- HSF1 (heat shock transcription factor 1): S216 (SIGNOR); S216 (UniProt); S419 (UniProt); PMID 18794143, 15661742
- IKBKB (inhibitor of nuclear factor kappa B kinase subunit beta): S733 (neXtProt); S740 (neXtProt); S750 (neXtProt); S733 (SIGNOR); S740 (SIGNOR); S750 (SIGNOR); PMID 18957422
- IRS1 (insulin receptor substrate 1): S24 (SIGNOR); PMID 15849359
- KAT7 (lysine acetyltransferase 7): S57 (SIGNOR); S57 (UniProt); PMID 18250300
- KIF20A (kinesin family member 20A): S528 (UniProt); PMID 12939256
- KIF2B (kinesin family member 2B): S204 (neXtProt); T125 (neXtProt); S204 (SIGNOR); T125 (SIGNOR); S204 (UniProt); T125 (UniProt); PMID 22535524
- KIF2C (kinesin family member 2C): S592 (neXtProt); S595 (neXtProt); S621 (neXtProt); S632 (neXtProt); S633 (neXtProt); S715 (neXtProt); S595 (RLIMS-P); S621 (RLIMS-P); S632 (RLIMS-P); S633 (RLIMS-P); S715 (RLIMS-P); PMID 21078677, 25504441, 24931513
- KIZ (kizuna centrosomal protein): T379 (neXtProt); T379 (SIGNOR); T379 (UniProt); PMID 16980960
- MAD2L1BP (MAD2L1 binding protein): S102 (SIGNOR); PMID 31118282
- MAP9 (microtubule associated protein 9): S289 (SIGNOR); PMID 20615875
- MDM2 (MDM2 proto-oncogene): S260 (SIGNOR); PMID 12383858, 19833129
- MISP (mitotic spindle positioning): S394 (UniProt); S395 (UniProt); S397 (UniProt); S471 (UniProt); S582 (UniProt); S586 (UniProt); PMID 18669648, 20068231, 23509069
- MRE11 (MRE11 double strand break repair nuclease): S649 (SIGNOR); PMID 28512243
- MYT1 (myelin transcription factor 1): S429 (HPRD); PMID 12738781
- NEDD1 (NEDD1 gamma-tubulin ring complex targeting factor): S397 (SIGNOR); S426 (SIGNOR); S637 (SIGNOR); T382 (SIGNOR); S397 (UniProt); S426 (UniProt); S637 (UniProt); T382 (UniProt); PMID 19509060
- NINL (ninein like): S686 (HPRD); T161 (HPRD); PMID 12852856
- NPHP1 (nephrocystin 1): T87 (neXtProt); PMID 22701722
- NPM1 (nucleophosmin 1): S4 (HPRD); S4 (neXtProt); S4 (SIGNOR); S4 (UniProt); PMID 15190079, 19413330, 19651622, 20068231, 20352051
- NUAK1 (NUAK family kinase 1): S476 (RLIMS-P); S480 (RLIMS-P); PMID 24785407
- NUDC (nuclear distribution C, dynein complex regulator): S274 (HPRD); S326 (HPRD); S274 (SIGNOR); S326 (SIGNOR); S274 (UniProt); S326 (UniProt); PMID 12852857
- NUMA1 (nuclear mitotic apparatus protein 1): S1769 (UniProt); S1772 (UniProt); S1789 (UniProt); S1834 (UniProt); T1047 (UniProt); PMID 16964243, 18669648, 22327364
- OPTN (optineurin): S177 (SIGNOR); PMID 22365832
- PIN1 (peptidylprolyl cis/trans isomerase, NIMA-interacting 1): S65 (SIGNOR); PMID 16118204
- PINX1 (PIN2 (TERF1) interacting telomerase inhibitor 1): S110 (SIGNOR); S117 (SIGNOR); S226 (SIGNOR); T141 (SIGNOR); T317 (SIGNOR); PMID 20573420
- PKMYT1 (protein kinase, membrane associated tyrosine/threonine 1): S426 (HPRD); T495 (HPRD); S426 (neXtProt); T495 (neXtProt); S426 (SIGNOR); T495 (SIGNOR); S426 (UniProt); T495 (UniProt); PMID 12738781, 18691976
- PLEKHG6 (pleckstrin homology and RhoGEF domain containing G6): T574 (SIGNOR); PMID 18694934
- POLQ (DNA polymerase theta): S1289 (UniProt); S1482 (UniProt); S1486 (UniProt); S1488 (UniProt); S1493 (UniProt); S1555 (UniProt); S1563 (UniProt); S1628 (UniProt); S1635 (UniProt); T1755 (UniProt); PMID 37674080
- PRC1 (protein regulator of cytokinesis 1): T616 (UniProt); PMID 17351640
- PRKDC (protein kinase, DNA-activated, catalytic subunit): S3205 (RLIMS-P); PMID 24844881
- PTPN1 (protein tyrosine phosphatase non-receptor type 1): S286 (SIGNOR); PMID 23348582
- RACGAP1 (Rac GTPase activating protein 1): S149 (neXtProt); S157 (neXtProt); S164 (neXtProt); S170 (neXtProt); S214 (neXtProt); T260 (neXtProt); S157 (SIGNOR); S170 (SIGNOR); S214 (SIGNOR); T260 (SIGNOR); S149 (UniProt); S157 (UniProt); S164 (UniProt); S170 (UniProt); PMID 19468300, 19468302, 17081983
- RAD51 (RAD51 recombinase): S14 (neXtProt); S14 (UniProt); PMID 22325354
- RAF1 (Raf-1 proto-oncogene, serine/threonine kinase): S338 (RLIMS-P); S339 (RLIMS-P); PMID 27003818
- RAN (RAN, member RAS oncogene family): S135 (SIGNOR); PMID 16930555
- RAP1GAP (RAP1 GTPase activating protein): S525 (SIGNOR); PMID 25329897
- RHNO1 (RAD9-HUS1-RAD1 interacting nuclear orphan 1): S51 (UniProt); PMID 37440612
- RIOK2 (RIO kinase 2): S335 (neXtProt); S380 (neXtProt); S548 (neXtProt); PMID 21880710
- ROCK2 (Rho associated coiled-coil containing protein kinase 2): S1099 (neXtProt); S1133 (neXtProt); S1374 (neXtProt); T967 (neXtProt); PMID 17446864
- RSF1 (remodeling and spacing factor 1): S1359 (SIGNOR); PMID 26259146
- SGO1 (shugoshin 1): S73 (neXtProt); T146 (neXtProt); PMID 18331714
- SNCA (synuclein alpha): S129 (SIGNOR); PMID 19889641
- SNCB (synuclein beta): S118 (SIGNOR); PMID 19889641
- SREBF1 (sterol regulatory element binding transcription factor 1): S467 (RLIMS-P); PMID 27579997
- SRI (sorcin): T155 (SIGNOR); PMID 24427308
- STK3 (serine/threonine kinase 3): S15 (neXtProt); S18 (neXtProt); S316 (neXtProt); S15 (UniProt); PMID 21723128, 19369195
- SUGT1 (SGT1 assembly cochaperone of MIS12 kinetochore complex): S331 (SIGNOR); PMID 22869522
- SUN1 (Sad1 and UNC84 domain containing 1): S138 (RLIMS-P); S138 (SIGNOR); PMID 25482198
- TERF1 (telomeric repeat binding factor 1): S435 (SIGNOR); PMID 18625707
- TEX14 (testis expressed 14, intercellular bridge forming factor): S437 (SIGNOR); PMID 22405274
- TOP2A (DNA topoisomerase II alpha): S1337 (SIGNOR); S1525 (SIGNOR); PMID 18171681, 19098900
- TOPORS (TOP1 binding arginine/serine rich protein, E3 ubiquitin ligase): S718 (neXtProt); S718 (SIGNOR); S718 (UniProt); PMID 19473992
- TP73 (tumor protein p73): T27 (neXtProt); T27 (SIGNOR); T27 (UniProt); PMID 18174154, 18418051
- TPT1 (tumor protein, translationally-controlled 1): S46 (HPRD); S64 (HPRD); S46 (RLIMS-P); S46 (SIGNOR); S64 (SIGNOR); S46 (UniProt); S64 (UniProt); PMID 12167714, 17287340, 18669648, 20068231, 21187478
- TRIOBP (TRIO and F-actin binding protein): T2229 (SIGNOR); T447 (SIGNOR); PMID 22820163
- VIM (vimentin): S459 (RLIMS-P); S83 (SIGNOR); PMID 24196446, 18056432
- WEE1 (WEE1 G2 checkpoint kinase): S53 (HPRD); S53 (neXtProt); S123 (SIGNOR); S53 (SIGNOR); S53 (UniProt); PMID 15070733, 16085715, 15350223
- YY1 (YY1 transcription factor): T39 (SIGNOR); PMID 23226345

Enzyme: PLK1 (polo like kinase 1)
